Bile acid metabolism and signaling in liver disease and therapy
Bile acid metabolism and signaling in liver disease and therapy. John Y. L. Chiang. Liver Res. 2017 Jun;1(1):3-9. PMC5663306, F2

A. Primary bile acids are metabolized to other bile acids in the liver and intestine. In mice, CDCA is converted to α-MCA, β-MCA, and ω-MCA. In humans and mice, CDCA can be converted to ursodeoxycholic acid (UDCA) or hyocholic acid. UDCA can be 7-dehydroxylated to LCA, which can be hydroxylated to hyodeoxycholic acid and muricholic acid. B. Bile acids can be conjugated to the amino acids taurine or glycine at the C24OOH group by bile acid Co-A synthase (BACS) and bile acid amino transferase (BAAT). Sulfotransferase (SULT2A1) transfers a sulfate to the 3β-HO position. UDP-glucuronosyltransferase (UGT) transfers a glucuronide group to the C3-OH, C7-OH, and C24-OOH groups. In the intestine, FXR induces fibroblast growth factor (FGF) 15, which is secreted into portal circulation to activate the FGF receptor 4/β-klotho complex, which activates ERK1/2 and JNK of the MAPK pathway to inhibit bile acid synthesis.

Possible Homo sapiens genes, matched automatically to the figure's text: SLC27A5, BAAT, CD244, UGT1A3, UGT1A6, CLTA, GUCY2D, PTPRC
